Signaling pathways in hair follicle stem cells
Regulation of signaling pathways in hair follicle stem cells. Xiaoxiang Wang, et al. Burns Trauma. 2022;10:tkac022. PMC9250793, F3

Mechanism of Notch signaling pathway. In the Golgi, the first cleavage (S1) occurs under the action of the furin-like converting enzyme. In the second lysis (S2), the extracellular region (NECD) is phagocytosed by the surface cells and then the intracellular region (NICD) is lysed for a third time under the action of γ-secretase and mutant presenilin (S3), after which it enters the nucleus, and initiates the transcription of downstream target genes. ML metal loprotease, TACE TNF-α-convertingenzyme, CSL CBF-1, Suppressor of hairless, Lag
